# C1b-C2a:X-*:C5a-C2c; C5a-C2c:O5a+*-*+X:C1b+X-C2a+X; X-X:C1b+*-*+C2c:*-*
KEGG reaction class RC03360 (atom-type changes at the reaction centre, the different atoms and the matched atoms)

## Substrate-product pairs
1,1-Dichloroethylene / Chloroacetyl chloride

## Reactions
1,1-Dichloroethylene + NADPH + Oxygen + H+ <=> Chloroacetyl chloride + NADP+ + H2O (R07090)

## Pathways
Metabolism of xenobiotics by cytochrome P450 (rn00980)

## Orthologs
cytochrome P450 family 2 subfamily E1 [EC:1.14.14.-] (K07415)
